# C1x-C8x:*-*:C2x+C2y-C8x+C8y; C1y-C8y:*-*:C2x+C2y+C6a-C8x+C8y+C6a
KEGG reaction class RC03450 (atom-type changes at the reaction centre, the different atoms and the matched atoms)

## Substrate-product pairs
- 5,10-Dihydrophenazine-1-carboxylate / (1R)-1,4,5,10-Tetrahydrophenazine-1-carboxylate
- (1R,6R)-1,4,5,5a,6,9-Hexahydrophenazine-1,6-dicarboxylate / (1R,10aS)-1,4,10,10a-Tetrahydrophenazine-1,6-dicarboxylate

## Reactions
- (1R,6R)-1,4,5,5a,6,9-Hexahydrophenazine-1,6-dicarboxylate + Oxygen <=> (1R,10aS)-1,4,10,10a-Tetrahydrophenazine-1,6-dicarboxylate + Hydrogen peroxide (R11489)
- (1R)-1,4,5,10-Tetrahydrophenazine-1-carboxylate + Oxygen <=> 5,10-Dihydrophenazine-1-carboxylate + Hydrogen peroxide (R11492)

## Pathways
- Phenazine biosynthesis (rn00405)
- Biosynthesis of secondary metabolites (rn01110)

## Orthologs
- dihydrophenazinedicarboxylate synthase [EC:1.10.3.16] (K20262)
